# LTC4
Type: metabolite

Targets:
CysLT1 receptor [CYSLTR1] (agonist, full agonist; pIC50 6.4-6.5; human; against [3H]LTD4 in COS-7 cells; PMID 10391245)
CysLT1 receptor [CYSLTR1] (agonist, full agonist; pEC50 7.4-7.7; human; Ca2+ mobilisation assay in COS-7 or HEK-293 cells; PMID 10462554, 10913337, 11093801)
CysLT1 receptor [CYSLTR1] (agonist, full agonist; pKi 7.0-8.1; human; Ki1 and Ki2 against [3H]LTD4 in human lung parenchyma; PMID 9547367)
CysLT1 receptor [CYSLTR1] (agonist, full agonist; pEC50 7.7; human; pigment dispersion in X. laevis melanophores; PMID 10391245)
CysLT2 receptor [CYSLTR2] (agonist, full agonist; pEC50 8.1-8.6; human; Ca2+ mobilisation assay in HEK-293 cells; PMID 10913337, 11093801)
CysLT2 receptor [CYSLTR2] (agonist, full agonist; pEC50 7.3; human; β-arrestin assay in C2C12 myofibroblasts; PMID 21078884)
CysLT2 receptor [CYSLTR2] (agonist, full agonist; pEC50 7.0-7.2; human; aequorin-based Ca2+ assay in HEK-293 cells; PMID 10851239, 21078884)
CysLT2 receptor [CYSLTR2] (agonist, full agonist; pIC50 8.4-8.5; human; against [3H]LTD4 in COS-7 or HEK-293 cells; PMID 10851239, 11093801)
CysLT2 receptor [CYSLTR2] (agonist, full agonist; pEC50 7.2; human; Ca2+ mobilization assay in HUVEC; PMID 21753081)
FPR2 [FPR2] (agonist; human)
GPR17 [GPR17] (agonist; pEC50 7.8-9.5; human; PMID 16990797)
GPR17 [Gpr17] (agonist; pEC50 9.1; mouse; PMID 18974869)